Organism: Homo sapiens

Steps (the source gives no order; links and order are inferred where one step's product is used by another):

Reaction 1: Complex assembly
IL-10R2C/TYK2 + 2 IL-22 (IL22) [extracellular region] -> IL-22/IL-22/IL-10R2C/TYK2
Where:
  IL-10R2C/TYK2 = complex of TYK2, interleukin 10 receptor alpha (IL10RA)
  IL-22/IL-22/IL-10R2C/TYK2 = complex of 2 IL-22 (IL22), TYK2, interleukin 10 receptor alpha (IL10RA)
Leads to: step 3

Reaction 2: Complex assembly
IL-22R1/JAK1 + 2 IL-22 (IL22) [extracellular region] -> IL-22/IL-22/IL-22R1/JAK1
Where:
  IL-22R1/JAK1 = complex of IL-22R1 (IL22RA1), JAK1
  IL-22/IL-22/IL-22R1/JAK1 = complex of 2 IL-22 (IL22), IL-22R1 (IL22RA1), JAK1
Leads to: step 3

Reaction 3: Complex assembly
2 IL-22/IL-22/IL-10R2C/TYK2 + IL-22/IL-22/IL-22R1/JAK1 -> IL-22/IL-22R1/IL-22/IL-22/IL-10R2C/TYK2/JAK1/JAK1/IL-22/IL-22R1/IL-22/IL-22/IL-10R2C/TYK2/IL-22/IL-22
Where:
  IL-22/IL-22R1/IL-22/IL-22/IL-10R2C/TYK2/JAK1/JAK1/IL-22/IL-22R1/IL-22/IL-22/IL-10R2C/TYK2/IL-22/IL-22 = complex of 8 IL-22 (IL22), 2 IL-22R1 (IL22RA1), 2 JAK1, 2 TYK2, 2 interleukin 10 receptor alpha (IL10RA)
Leads to: step 4

Reaction 4: Complex assembly
2 STATs -> STATS/STATS {active} [cytoplasm]
Catalysed by: IL-22/IL-22R1/IL-22/IL-22/IL-10R2C/TYK2/JAK1/JAK1/IL-22/IL-22R1/IL-22/IL-22/IL-10R2C/TYK2/IL-22/IL-22
Where:
  STATs = any of STAT3, Stat5a, STAT1, STAT5, Stat5b
  STAT5 = any of Stat5a, Stat5b
  STATS/STATS {active} = complex of 2 STATs
Leads to: step 5

Reaction 5: Transport
STATS/STATS {active} [cytoplasm] -> STATS/STATS {active} [nucleus]
Leads to: step 6

Reaction 6: Gene expression
Product: SOCS3
Positive regulators: STATS/STATS {active} [nucleus]

Reaction 7: Complex assembly
2 IL-22 (IL22) + IL-22BP (IL22RA2) -> IL-22BP/IL-22/IL-22
Location: extracellular region
Where:
  IL-22BP/IL-22/IL-22 = complex of IL-22BP (IL22RA2), 2 IL-22 (IL22)

Participating genes (11): IL10RA, IL22, IL22RA1, IL22RA2, JAK1, SOCS3, STAT1, STAT3, STAT5A, STAT5B, TYK2

Pathway: il22 soluble receptor signaling pathway
BioCarta (as imported by the Pathway Interaction Database) il22bppathway